CDC14A (CDC14 cell division cycle 14 homolog A (S. cerevisiae))
Signalling relations curated in SPIKE. Organism: Homo sapiens.

- Member of: CDC14/A/B... (family)
- Downstream: CDC14A activates (+) CDH1. Notes by CellDesigner

PMID: 15840442
PMID: 11598127
CDTYPE:STATE_TRANSITIONGenerated from Curie catalysis re261_c_s544 and reaction () [Fung 2005, PMID 15840442] [Bembenek 2001, PMID 11598127] [Calzone 2008, PMID 18319725]
- Interacts with: TP53 (IP) [PMID 16713569]